Curated chemical-gene interactions, Comparative Toxicogenomics Database
Organism: Rattus norvegicus

Interactions in context:
- methyl methanethiosulfonate inhibits the reaction [NR3C1 protein binds to the compound] (PMID 1597467)
- NR3C1 protein binds to the compound (PMID 1597467)
- sodium arsenite inhibits the reaction [NR3C1 protein binds to the compound] (PMID 1597467)

Compound: dexamethasone oxetanone (MeSH C041706)
